Reaction: O2 + 2-Oxoglutarate + Taurine <-> CO2 + Succinate + Aminoacetaldehyde + Sulfite (SABIO-RK)
Pathways: Sulfur metabolism; Taurine and hypotaurine metabolism
KEGG Reaction: R05320
MetaNetX Reaction: MNXR104730
Rhea Reaction: 15909
MetaCyc Reaction: RXN0-299

Escherichia coli: taurine dioxygenase (EC 1.14.11.17), tauD (P37610). Source: Steady-State and Transient Kinetic Analyses of Taurine/alpha-Ketoglutarate Dioxygenase: Effects of Oxygen Concentration, Altenative Sulfonates, and Active-Site Variants on the Fe(IV)-oxo Intermediate (PMID 15751960).
  - 2-Oxoglutarate + Taurine + O2 => Sulfite + CO2 + Aminoacetaldehyde + Succinate; rate law Michaelis-Menten; pH 8, 30 °C; kcat 12.5 ± 0.5 s^-1, concentration(unknown compound) 0.00055 M, concentration(2-Oxoglutarate) 0.002 M, kinact 0.0032 ± 0.0007 s^-1, Km(Taurine) 5.8e-05 ± 6e-06 M, concentration(Taurine) 0 to 0.005 M
  - O2 + Taurine + 2-Oxoglutarate => Aminoacetaldehyde + CO2 + Sulfite + Succinate
  - 2-Oxoglutarate + O2 + Taurine => Succinate + Aminoacetaldehyde + Sulfite + CO2
  - O2 + 2-Oxoglutarate + Taurine => Aminoacetaldehyde + Sulfite + Succinate + CO2
  - O2 + 2-Oxoglutarate + Taurine => CO2 + Aminoacetaldehyde + Sulfite + Succinate
  - 2-Oxoglutarate + O2 + Taurine => Sulfite + CO2 + Aminoacetaldehyde + Succinate
  - 2-Oxoglutarate + Taurine + O2 => Succinate + Aminoacetaldehyde + Sulfite + CO2
  - 2-Oxoglutarate + Taurine + O2 => Succinate + CO2 + Sulfite + Aminoacetaldehyde
  - Taurine + O2 + 2-Oxoglutarate => CO2 + Aminoacetaldehyde + Sulfite + Succinate
  - O2 + 2-Oxoglutarate + Taurine => Succinate + Aminoacetaldehyde + Sulfite + CO2
  - Taurine + 2-Oxoglutarate + O2 => CO2 + Aminoacetaldehyde + Succinate + Sulfite
  - 2-Oxoglutarate + O2 + Taurine => Aminoacetaldehyde + Sulfite + CO2 + Succinate
  - Taurine + O2 + 2-Oxoglutarate => Succinate + Sulfite + CO2 + Aminoacetaldehyde; rate law Michaelis-Menten; pH 6.9, 30 °C; kcat 10.4 s^-1, kinact 0.0034 ± 0.003 s^-1, concentration(Taurine) 0 to 0.005 M, concentration(2-Oxoglutarate) 0.002 M, Km(Taurine) 7.6e-05 ± 2.4e-05 M, concentration(unknown compound) 0.00055 M
  - 2-Oxoglutarate + Taurine + O2 => Sulfite + Aminoacetaldehyde + CO2 + Succinate